Candidate Homo sapiens genes, from OCR of the figure and alias matching: UHRF2, PLAGL1, SMAD4, SMAD3, TGIF2, GRB2, HDAC1, GSK3B, ATR, CDC25A, ATM, CDK2, TP53, ABL1, CKS1B, E2F1, CCNE1, CDKN2A, SKP2, TFDP1, CCND1, RB1, CCNA1, IFI27, CDK4, CDKN1A, CDK6, CDKN2B, CDKN2D, CDK1, TGFB1, NPAT

Caption: Cell cycle G1/S check point subnetwork. Protein-protein interaction subnetwork corresponding to the proteins annotated for the BioCarta pathway "Cell cycle G1/S check point" and proteins added by our extension procedure (circled). Proteins whose corresponding genes have been found mutated in pancreatic whole-genome resequencing studies [] are highlighted in red.
Paper: Extending pathways and processes using molecular interaction networks to analyse cancer genome data. Enrico Glaab, et al. BMC Bioinformatics. 2010;11:597-597. PMC3017081, F4
Pathway figure: Cell cycle G1/S check point subnetwork
